Pax6 (MGI:MGI:97490)
GO-CAM causal activity model. Organism: Mus musculus.

Annotated activities:
- Pax6 has DNA binding [PMID 12756174]
- Pax6 has DNA-binding transcription activator activity, RNA polymerase II-specific; input Spag5 [PMID 22031545]
- Pax6 has DNA-binding transcription activator activity, RNA polymerase II-specific [PMID 22031545]
- Pax6 has DNA-binding transcription factor activity [PMID 18287938]
- Pax6 has DNA-binding transcription repressor activity, RNA polymerase II-specific; input Cdk6 [PMID 23622063]
- Pax6 has chromatin binding [PMID 19146846]
- Pax6 has chromatin binding; input Eomes; occurs in neural stem cell [PMID 23637604]
- Pax6 has chromatin binding; input Tle1; occurs in neural stem cell [PMID 23637604]
- Pax6 has chromatin binding; input Cyp17a1; occurs in neural stem cell [PMID 23637604]
- Pax6 acts causally upstream of or within forebrain dorsal/ventral pattern formation (occurs in telencephalon) [PMID 18701439]
- Pax6 acts causally upstream of or within positive regulation of epithelial cell differentiation (occurs in cornea epithelium) [PMID 16080917]
- Pax6 acts causally upstream of or within regulation of gene expression (input Tcf4) [PMID 16919471]
- Pax6 acts causally upstream of or within negative regulation of cell population proliferation [PMID 15548580]
- Pax6 acts causally upstream of or within salivary gland morphogenesis [PMID 11731698]
- Pax6 acts causally upstream of or within forebrain development (results in development of cerebral cortex ventricular layer) [PMID 15758185]
- Pax6 acts causally upstream of or within cerebral cortex regionalization [PMID 12764040]
- Pax6 acts causally upstream of or within keratinocyte differentiation (occurs in cornea epithelium; results in acquisition of features of keratinocyte) [PMID 16080917]
- Pax6 acts causally upstream of or within axonogenesis (occurs in forebrain; occurs in CNS neuron (sensu Vertebrata)) [PMID 15514979]
- Pax6 acts causally upstream of or within regionalization (occurs in future forebrain) [PMID 9169845]
- Pax6 acts causally upstream of or within regulation of cell migration (occurs in telencephalon) [PMID 18701439]
- Pax6 acts causally upstream of or within cell differentiation (occurs in pancreas; results in acquisition of features of glucagon secreting cell) [PMID 15031110]
- Pax6 acts causally upstream of or within axon guidance [PMID 11967891]
- Pax6 acts causally upstream of or within dorsal/ventral pattern formation (occurs in cerebral cortex ventricular layer) [PMID 15878992]
- Pax6 acts causally upstream of or within cell differentiation (occurs in habenula) [PMID 24528677]
- Pax6 acts causally upstream of or within negative regulation of neural precursor cell proliferation [PMID 23622063]
- Pax6 acts causally upstream of or within forebrain-midbrain boundary formation (results in formation of anatomical entity future forebrain) [PMID 9169845]
- Pax6 acts causally upstream of or within pituitary gland development [PMID 10588713]
- Pax6 acts causally upstream of or within protein localization to organelle (occurs in surface ectodermal cell; occurs in lens placode; primary input Six3) [PMID 16024294]
- Pax6 acts causally upstream of or within lacrimal gland development [PMID 10821755]
- Pax6 acts causally upstream of or within dorsal/ventral pattern formation (occurs in forebrain) [PMID 15548580]
- Pax6 acts causally upstream of or within embryonic camera-type eye morphogenesis [PMID 18653562]
- Pax6 acts causally upstream of or within regulation of transcription by RNA polymerase II (part of spinal cord motor neuron cell fate specification) [PMID 9230312]
- Pax6 acts causally upstream of or within positive regulation of transcription by RNA polymerase II [PMID 19749747, PMID 23643363]
- Pax6 acts causally upstream of or within regulation of transcription by RNA polymerase II (part of ventral spinal cord interneuron specification) [PMID 9230312]
- Pax6 acts causally upstream of or within forebrain development (results in development of forebrain) [PMID 15514979]
- Pax6 acts causally upstream of or within camera-type eye development (results in development of eye) [PMID 11062307]
- Pax6 acts causally upstream of or within neuron migration (occurs in cerebral cortex ventricular layer) [PMID 15758185]
- Pax6 acts causally upstream of or within anterior/posterior pattern specification (occurs in cerebral cortex) [PMID 12196586]
- Pax6 acts causally upstream of or within anterior/posterior pattern specification (occurs in future midbrain) [PMID 15917450]
- Pax6 acts causally upstream of or within anterior/posterior pattern specification (occurs in future forebrain) [PMID 15917450]
- Pax6 acts causally upstream of or within dorsal/ventral axis specification [PMID 10588713]
- Pax6 acts causally upstream of or within positive regulation of transcription by RNA polymerase II (input Six6) [PMID 19146846]
- Pax6 acts causally upstream of or within regulation of gene expression (input Cdk4) [PMID 16919471]
- Pax6 acts causally upstream of or within telencephalon regionalization [PMID 18701439]
- Pax6 acts causally upstream of or within camera-type eye development (results in development of lens vesicle) [PMID 12072567]
- Pax6 acts causally upstream of or within regionalization (occurs in thalamus) [PMID 24528677]
- Pax6 acts causally upstream of or within positive regulation of transcription by RNA polymerase II (input Sox2) [PMID 18287938]
- Pax6 acts causally upstream of or within astrocyte differentiation (occurs in spinal cord ventricular layer; results in acquisition of features of astrocyte) [PMID 19258013]
- Pax6 acts causally upstream of or within forebrain development (results in development of amygdala) [PMID 15758185]
- Pax6 acts causally upstream of or within regulation of transcription by RNA polymerase II [PMID 19521500, PMID 9230312]
- Pax6 acts causally upstream of or within regulation of transcription by RNA polymerase II (part of somatic motor neuron fate commitment) [PMID 9230312]
- Pax6 acts causally upstream of or within regulation of gene expression (input Crmp1) [PMID 16919471]
- Pax6 acts causally upstream of or within eye photoreceptor cell development [PMID 12648492]
- Pax6 acts causally upstream of or within smoothened signaling pathway (occurs in neural tube) [PMID 18590716]
- Pax6 acts causally upstream of or within positive regulation of neuroblast proliferation [PMID 18287938]
- Pax6 acts causally upstream of or within brain development (results in development of cerebral cortex) [PMID 12196586]
- Pax6 acts causally upstream of or within negative regulation of neuron differentiation (occurs in neural tube floor plate) [PMID 16950124]
- Pax6 acts causally upstream of or within regulation of gene expression (occurs in embryo; input Boc) [PMID 18799682]
- Pax6 acts causally upstream of or within regulation of timing of cell differentiation [PMID 9828088]
- Pax6 acts causally upstream of or within negative regulation of protein phosphorylation [PMID 16497297]
- Pax6 acts causally upstream of or within regulation of neurogenesis [PMID 15548580]
- Pax6 acts causally upstream of or within cell fate commitment (occurs in cerebral cortex ventricular layer) [PMID 15878992]
- Pax6 acts causally upstream of or within establishment of mitotic spindle orientation (occurs in cerebral cortex) [PMID 22031545]
- Pax6 acts causally upstream of or within camera-type eye development (results in development of cornea epithelium) [PMID 16080917]
- Pax6 acts causally upstream of or within positive regulation of transcription by RNA polymerase II (input Cryab) [PMID 21084637]
- Pax6 acts causally upstream of or within regulation of cell migration [PMID 10409504]
- Pax6 acts causally upstream of or within signal transduction involved in regulation of gene expression [PMID 18462699]
- Pax6 acts causally upstream of or within commitment of neuronal cell to specific neuron type in forebrain (occurs in telencephalon; results in commitment to CNS neuron (sensu Vertebrata)) [PMID 11124115]
- Pax6 acts causally upstream of or within forebrain dorsal/ventral pattern formation (occurs in thalamus) [PMID 24528677]
- Pax6 acts causally upstream of or within pallium development (results in development of telencephalon) [PMID 11124115]
- Pax6 acts causally upstream of or within oligodendrocyte cell fate specification (occurs in spinal cord; results in specification of oligodendrocyte) [PMID 9828088]
- Pax6 acts causally upstream of or within camera-type eye development [PMID 12648492]
- Pax6 acts causally upstream of or within cell fate commitment (occurs in cerebral cortex) [PMID 15229646]
- Pax6 acts causally upstream of or within regulation of gene expression [PMID 12764040]
- Pax6 acts causally upstream of or within brain development [PMID 10409504]
- Pax6 acts causally upstream of or within retina development in camera-type eye [PMID 19146846]
- Pax6 acts causally upstream of or within forebrain development (results in development of cerebral cortex) [PMID 15548580]
- Pax6 acts causally upstream of or within cellular response to leukemia inhibitory factor [PMID 20439489]
- Pax6 acts causally upstream of or within negative regulation of epithelial cell proliferation (occurs in cornea epithelium) [PMID 16080917]
- Pax6 acts causally upstream of or within camera-type eye development (results in development of optic cup) [PMID 12756174]
- Pax6 acts causally upstream of or within regulation of gene expression (input Tenm4) [PMID 16919471]
- Pax6 acts causally upstream of or within cell fate determination (occurs in optic cup; results in determination of pigmented epithelial cell) [PMID 12756174]
- Pax6 acts causally upstream of or within regulation of gene expression (input Cfl1) [PMID 16919471]
- Pax6 acts causally upstream of or within regulation of asymmetric cell division [PMID 22031545]
- Pax6 acts causally upstream of or within type B pancreatic cell differentiation [PMID 22764048]
- Pax6 acts causally upstream of or within habenula development [PMID 24528677]
- Pax6 acts causally upstream of or within axon guidance (occurs in forebrain) [PMID 14586016]
- Pax6 acts causally upstream of or within lens development in camera-type eye [PMID 6877261]
- Pax6 acts causally upstream of or within axonogenesis (occurs in forebrain; occurs in dopaminergic neuron) [PMID 15514979]
- Pax6 acts causally upstream of or within regulation of DNA-templated transcription [PMID 10197584]
- Pax6 has protein binding; input Homer3; occurs in brain [PMID 16098226]
- Pax6 has protein binding; input Trim11 [PMID 16098226]
- Pax6 has protein binding; input Dynll1; occurs in brain [PMID 16098226]
- Pax6 has protein binding; input Trim11; occurs in brain [PMID 16098226]
- Pax6 has protein binding; input Sox2 [PMID 23447615]
- PR:000037287 has sequence-specific DNA binding [PMID 21084637]
- Pax6 has sequence-specific DNA binding; input Cdk6; occurs in cerebral cortex [PMID 23622063]
- Pax6 has transcription cis-regulatory region binding [PMID 19521500]
Other statements:
- Pax6 (located in intracellular anatomical structure (part of pancreas)) [PMID 15793245]
- Pax6 (located in nucleus (part of diencephalon lateral wall mantle layer)) [PMID 16464444]
- Pax6 (located in nucleus (part of diencephalon)) [PMID 11209945]
- Pax6 (located in nucleus (part of future spinal cord; part of motor neuron)) [PMID 9230312]
- Pax6 (located in nucleus (part of hypothalamus)) [PMID 11209945]
- Pax6 (located in nucleus (part of pancreas)) [PMID 22764048]
- Pax6 (located in nucleus (part of thalamus)) [PMID 11209945]
- Pax6 (located in nucleus) [PMID 14625556]
- Pax6 (part of transcription regulator complex) [PMID 10197584]